Curated chemical-gene interactions, Comparative Toxicogenomics Database
Organism: Rattus norvegicus

Effects on cell and tissue processes:
- the compound results in increased cellular metabolic process, in Embryo, Mammalian, Cerebral Cortex, Neurons, Cells, Cultured (PMID 31104297)

Compound: cannabichromene (MeSH C010695)
